Signaling Networks of the Herpesvirus Entry Mediator (TNFRSF14) in Immune Regulation
The Signaling Networks of the Herpesvirus Entry Mediator (TNFRSF14) in Immune Regulation. Marcos Steinberg, et al. Immunol Rev. ;244(1):169-187. PMC3381650, Fig. 3

(A). Engagement of HVEM by membrane LIGHT during T-T cell interactions leads to the activation of the NFκB-RelA, AP-1, and Akt pathways that enhances cell proliferation, cytokine production, and survival of HVEM-expressing cells. Similarly, engagement of HVEM by BTLA in trans induces NF-κB activation and promotes T-cell survival. Alternative interactions of HVEM with BTLA, e.g. in cis configuration, also promotes T-cell survival by a mechanism that has not been fully elucidated. (B). Engagement of BTLA on T cells by HVEM expressed in antigen-presenting cells (APCs) induces ITIM phosphorylation on BTLA facilitating the recruitment of phosphatases SHP-1 and SHP-2, which once activated, downregulates the TCR signaling pathway resulting in reduced cellular activation, proliferation, and cytokine production. Similarly, HVEM binding to CD160 expressed in T cells leads to reduced phosphorylation of the CD3ζ chain and intracellular proteins what result in decreased T-cell activation and proliferation. The mechanism by which CD160 engagement by HVEM attenuates T-cell responses remains unknown. In naive T cells, the HVEM and BTLA cis configuration negatively regulates NF-κB signaling pathway that may sustain the naive phenotype by blocking ligands in the surrounding microenvironment.

Candidate Homo sapiens genes, from OCR of the figure and alias matching: APC, GRB2, BTLA, CD160
